# ZNC1 regulon

Organism: Candida albicans SC5314
Source: YEASTRACT+
Targets: 32 genes: 4 with DNA binding evidence, 32 with expression evidence, 4 with both
Sign: positive means that the factor raises the gene's expression

ChIP (direct evidence; PMID 30104273). Strain SN152. Condition: Farnesol stess (50 microM). Genes bound (4):
IFD1, C3_03210W_A, CDR1, RTA3

ChIP (direct evidence; PMID 30104273). Strain SN152. Condition: Control. Genes bound (2):
C3_03210W_A, CDR1

Microarray analysis - WT vs TF Deletion (indirect evidence; PMID 22359502). Strain DAY185. Condition: Grown from overnight YPD cultures and inoculated into 50 ml Spider medium at OD 0.2 for 8 hours at 37°C with 220-rpm agitation. Transcription factor gene deletion. Genes negatively regulated (21):
CPH1, ERG11, FLO9, GPI19, GPI8, IFF8, MKC1, PBR1, PGA1, PGA15, PGA26, PGA27, PGA32, PGA43, PGA46, PGA61, RBD1, RLM1, SAP2, SNF5, UPC2

Microarray analysis - wt vs TF mutant (indirect evidence; PMID 22359502). Strain SC5314. Condition: Spider medium. Genes negatively regulated (6):
CR_10310W_A, PGA12, PGA19, PGA42, SCW4, UEC1

Microarray analysis - WT vs TF Deletion (indirect evidence; PMID 22359502). Strain DAY185. Condition: Grown from overnight YPD cultures and inoculated into 50 ml Spider medium at OD 0.2 for 8 hours at 37°C with 220-rpm agitation. Transcription factor gene deletion. Genes positively regulated (1):
RHR2

GFP - wt vs TF mutant (indirect evidence; PMID 23844834). Strain SC5314. Condition: YPD. Genes positively regulated (1):
CDR1

RT-PCR - wt vs TF mutant (indirect evidence; PMID 30104273). Strain SN152. Condition: 1-Dodecanol stress (50 microM). Genes positively regulated (4):
IFD1, C3_03210W_A, CDR1, RTA3

RT-PCR - wt vs TF mutant (indirect evidence; PMID 30104273). Strain SN152. Condition: Farnesol stess (50 microM). Genes positively regulated (4):
IFD1, C3_03210W_A, CDR1, RTA3

Western blot - wt vs TF mutant (indirect evidence; PMID 30104273). Strain SN152. Condition: Farnesol stess (50 microM). Genes positively regulated (1):
CDR1

Western blot - wt vs TF mutant (indirect evidence; PMID 30104273). Strain SN152. Condition: Fluphenazinee stress (25 microM). Genes positively regulated (1):
CDR1

Systematic name: C5_01850C_A
Product: Znc1p
